Hydroxy Acids
Homo sapiens, Comparative Toxicogenomics Database, MeSH D006880

Interactions in context:
- PON1 protein affects the metabolism of Hydroxy Acids (PMID 12963475)
